An illustration of how EVO exerts anticancer activity in osteosarcoma cells through the suppressing Wnt/Beta-catenin signaling pathway
PMC7196244

Candidate Homo sapiens genes, from OCR of the figure and alias matching: CDH1, GSK3B, CTNNB1, CDH2, APC
